starch degradation II

Source: MetaCyc pathway diagram

Processes:
1. ATP [chloroplast stroma] + H2O [chloroplast stroma] + starch [chloroplast stroma] => phosphate [chloroplast stroma] + AMP [chloroplast stroma] + a 6-phosphogluco-amylopectin [chloroplast stroma]
   catalysed by: glucan, water dikinase [chloroplast]
2. a 6-phosphogluco-amylopectin [chloroplast stroma] + H2O [chloroplast stroma] => phosphate [chloroplast stroma] + an exposed unphosphorylated, unbranched malto-oligosaccharide tail on amylopectin [chloroplast stroma]
   catalysed by: glucan phosphatase
3. H2O [chloroplast stroma] + an exposed unphosphorylated, unbranched malto-oligosaccharide tail on amylopectin [chloroplast stroma] => an exposed unphosphorylated, (α-1,6)-branched malto-oligosaccharide tail on amylopectin [chloroplast stroma] + maltose [chloroplast stroma]
   catalysed by: β-amylase [chloroplast stroma]
4. H2O [chloroplast stroma] + an exposed unphosphorylated, (α-1,6)-branched malto-oligosaccharide tail on amylopectin [chloroplast stroma] => amylopectin [chloroplast stroma] + a linear malto-oligosaccharide [chloroplast stroma]
   catalysed by: isoamylase [chloroplast]
5. H2O [chloroplast stroma] + an exposed unphosphorylated, unbranched malto-oligosaccharide tail on amylopectin [chloroplast stroma] => amylopectin [chloroplast stroma] + maltose [chloroplast stroma]
   catalysed by: β-amylase [chloroplast stroma]
6. H2O [chloroplast stroma] + a 6-phosphogluco-amylopectin [chloroplast stroma] + ATP [chloroplast stroma] => a 6-phosphogluco-3-phosphogluco-amylopectin [chloroplast stroma] + phosphate [chloroplast stroma] + AMP [chloroplast stroma]
   catalysed by: phosphoglucan, water dikinase [chloroplast]
7. a glucan [chloroplast stroma] + maltotriose [chloroplast stroma] => a glucan [chloroplast stroma] + D-glucopyranose [chloroplast stroma]
   catalysed by: disproportionating enzyme; DPE1; Cre03.g181500.t1.1 [plastid]
8. a 6-phosphogluco-3-phosphogluco-amylopectin + H2O => phosphate + an exposed unphosphorylated, unbranched malto-oligosaccharide tail on amylopectin
   catalysed by: glucan phosphatase
9. a linear malto-oligosaccharide + H2O => maltose + a linear malto-oligosaccharide
   catalysed by: BMY1; β-amylase [chloroplast stroma]

Identifier: PWY-6724
